EC 3.5.1.31: formylmethionine deformylase

Class: Hydrolases (EC 3.-.-.-) > Acting on carbon-nitrogen bonds, other than peptide bonds (EC 3.5.-.-) > In linear amides (EC 3.5.1.-)
Reaction catalysed:
- N(alpha)-formyl-L-methionine + H2O = formate + L-methionine
Rhea reactions: N(alpha)-formyl-L-methionine + H2O = formate + L-methionine (RHEA:17781)
